Delta-aminolevulinic acid dehydratase (gene ALAD, UniProt Q58DK5, BMDBP00112)

Organism: Bos taurus
Type: enzyme
EC: 4.2.1.24
General function: Coenzyme transport and metabolism
Specific function: Catalyzes an early step in the biosynthesis of tetrapyrroles. Binds two molecules of 5-aminolevulinate per subunit, each at a distinct site, and catalyzes their condensation to form porphobilinogen (By similarity).

Reactions:
5-Aminolevulinic acid => Porphobilinogen + 2 Water

Pathways:
Coproporphyrinogen-III from 5-aminolevulinate: step 1/4; Porphyrin Metabolism (SMP0087243); Porphyrin-containing compound metabolism; Protoporphyrin-IX biosynthesis

Associated metabolites:
Porphobilinogen; 5-Aminolevulinic acid